MNXR197332: Aromatic amino acid aminotransferase tryptophan

Reaction: 3-methyl-2-oxopentanoate + L-tryptophan = indole-3-pyruvate + L-isoleucine
Mass and charge balanced.
Compounds:
- 3-methyl-2-oxopentanoate (MNXM1363844; chebi:28654), C6H9O3, charge -1, SMILES CCC(C)C(=O)C(=O)[O-]
- L-tryptophan (MNXM741553; chebi:57912), C11H12N2O2, charge 0, SMILES [NH3+][C@@H](CC1=CNC2=C1C=CC=C2)C(=O)[O-]
- indole-3-pyruvate (MNXM315; chebi:17640), C11H8NO3, charge -1, SMILES O=C([O-])C(=O)CC1=CNC2=C1C=CC=C2
- L-isoleucine (MNXM728337; chebi:58045), C6H13NO2, charge 0, SMILES CC[C@H](C)[C@H]([NH3+])C(=O)[O-]

The same reaction in each source database:
- BiGG aratry2 (Aromatic amino acid aminotransferase tryptophan): L-Isoleucine + Indolepyruvate C11H8NO3 = (S)-3-Methyl-2-oxopentanoate + L-Tryptophan
